A human gene variant entry

Variations:
mutations; OmimVar: 604270

Networks:
WNT signaling (nt06505)

Diseases:
Sclerosteosis (H00486)
Cenani-Lenz syndactyly syndrome (H00853)

This variant is LRP4 mutation.
KEGG variant 4038v1, Homo sapiens
Type: Loss of function
Gene: LRP4  low-density lipoprotein receptor-related protein 4 precursor

References:
Rossi M et al. Looking for new anabolic treatment from rare diseases of bone formation. J Endocrinol 248:R29-R40 (2021) doi:10.1530/JOE-20-0285
Huybrechts Y et al. WNT Signaling and Bone: Lessons From Skeletal Dysplasias and Disorders. Front Endocrinol (Lausanne) 11:165 (2020) doi:10.3389/fendo.2020.00165
